gadolinium oxide
Homo sapiens, Comparative Toxicogenomics Database, MeSH C030581

Effects on cell and tissue processes:
- gadolinium oxide results in decreased ATP biosynthetic process, in Epithelial Cells, Cell Line, Tumor (PMID 27255187)
- gadolinium oxide results in increased cell death, in Epithelial Cells, Cell Line, Tumor (PMID 27255187)
- gadolinium oxide results in increased reactive oxygen species biosynthetic process, in Human Umbilical Vein Endothelial Cells (PMID 27255187)
